Caffeine
Cricetulus griseus, Comparative Toxicogenomics Database, MeSH D002110

Effects on cell and tissue processes:
- Caffeine results in increased cell cycle, in CHO Cells (PMID 11754638)
- Caffeine results in increased cellular response to DNA damage stimulus, in Lung, Fibroblasts, Cell Line (PMID 30842367)
- [[Phenobarbital co-treated with beta-Naphthoflavone] results in increased metabolism of Caffeine] which results in increased cellular response to DNA damage stimulus, in Lung, Fibroblasts, Cell Line (PMID 30842367)
- Caffeine results in increased micronucleus organization, in Lung, Fibroblasts, Cell Line (PMID 30842367)
- [[Phenobarbital co-treated with beta-Naphthoflavone] results in increased metabolism of Caffeine] which results in increased micronucleus organization, in Lung, Fibroblasts, Cell Line (PMID 30842367)
